Organism: Homo sapiens

Regulation collected from pathway and interaction resources:
1. Binding partners, no direction known: HTT [BioGRID, HINT, HPRD, IntAct; PMID 11035034, 29466333, 33909994, 33961781, 34880419, 37390814, 32814053]

Intercellular roles and location: intracellular

Target: F8A1
Identifier: P23610
Protein name: 40-kDa huntingtin-associated protein